Pathway figure: ASFV proteins modulating the cGAS/STING and NFKB signaling pathway (Created with BioRender
Paper: African Swine Fever Virus Interaction with Host Innate Immune Factors. Ayoola Ebenezer Afe, et al. Viruses. 2023 Jun;15(6). PMC10304117, F1
Automatic matches of the figure's words to Homo sapiens gene names (unchecked): IRF9, RNF138, CGAS, RNF128, IRF3, TBK1

Caption: ASFV proteins modulating the cGAS/STING and NF-κB signaling pathway (Created with BioRender.com)
